# SF3B2
Organism: Homo sapiens
Identifier: Q13435
Protein name: Splicing factor 3B subunit 2

Regulation collected from pathway and interaction resources:
ATM (Serine-protein kinase ATM) acts on SF3B2 [SPIKE; PMID 17525332]
ATR (Serine/threonine-protein kinase ATR) acts on SF3B2 [SPIKE; PMID 17478428]
Signalling regulators without a cited paper, each acts on SF3B2: SRC [PhosphoSite, iPTMnet]
FOXP3 (Forkhead box protein P3) regulates transcription of SF3B2 [HTRIdb; PMID 20554955]
hsa-miR-3189-3p targets the mRNA of SF3B2 [miRTarBase; PMID 25645911]
Phosphorylation at Tyr379 by SRC [PhosphoSite]
Phosphorylation at Tyr592 by SRC [PhosphoSite]
Binding partners, no direction known: HNRNPC [HINT, IntAct; PMID 33961781, 22365833]; PRMT9 [HINT, IntAct; PMID 25737013, 35271311]; PRPF40A [HINT, Lit-BM-17; PMID 16055720, 22365833]; PRPF8 [HINT, Lit-BM-17; PMID 38658629, 22365833]; RBM7 [HINT, IntAct, Lit-BM-17; PMID 12634307, 27905398, 33961781, 22365833, 26186194]; RNF113A [HINT, Lit-BM-17; PMID 29360106, 29361316, 33509932, 37165190, 22365833]; SF3A2 [HINT, SPIKE; PMID 29360106, 29361316, 30975767, 33243851, 34301950, 34822310, 35271311, 37165190, 38196034, 38778104, 17332742]; SF3B1 [BioGRID, HINT; PMID 32152280, 21981285, 29360106, 29361316, 30315277, 30975767, 32494006, 33243851, 33509932, 34301950, 34822310, 35271311, 36797247, 37165190, 38196034, 38484052, 38658629, 38778104]; SF3B4 [BioGRID, HINT, HPRD, IntAct, Lit-BM-17, SPIKE; PMID 7958871, 10490618, 25737013, 27905398, 29360106, 30315277, 30975767, 32494006, 33243851, 33509932, 34301950, 35271311, 36797247, 37165190, 38196034, 38484052, 38658629, 38778104, 16189514, 22365833, 32296183]; SMNDC1 [HINT, IntAct, SPIKE; PMID 17353931, 33961781, 17145710]

Intercellular roles and location: intracellular
NetPath pathways: Thymic stromal lymphopoietin (TSLP)